Curated chemical-gene interactions, Comparative Toxicogenomics Database (part 4 of 5)
Organism: Mus musculus

- TRP53 protein affects the reaction [the compound results in decreased expression of SSBP4 mRNA] (PMID 18929588)
- [the compound co-treated with Benzo(a)pyrene] results in decreased expression of ST8SIA5 mRNA (PMID 15894712)
- TRP53 protein affects the reaction [the compound results in decreased expression of STAT1 mRNA] (PMID 18929588)
- TRP53 protein affects the reaction [the compound results in decreased expression of STAT5A mRNA] (PMID 18929588)
- TRP53 protein affects the reaction [the compound results in decreased expression of STOM mRNA] (PMID 18929588)
- [the compound co-treated with Benzo(a)pyrene] results in decreased expression of TACR1 mRNA (PMID 15894712)
- TRP53 protein affects the reaction [the compound results in decreased expression of TAP1 mRNA] (PMID 18929588)
- the compound results in increased phosphorylation of and affects the localization of TARDBP protein (PMID 29109149)
- [Arsenic Trioxide results in increased abundance of the compound] which results in increased expression of TF protein (PMID 36791901)
- [the compound co-treated with Benzo(a)pyrene] results in decreased expression of TGFB2 mRNA (PMID 15894712)
- TRP53 protein affects the reaction [the compound results in decreased expression of TGM1 mRNA] (PMID 18929588)
- [the compound co-treated with Benzo(a)pyrene] results in decreased expression of THBS1 mRNA (PMID 15894712)
- TRP53 protein affects the reaction [the compound results in decreased expression of THBS4 mRNA] (PMID 18929588)
- Dietary Fats promotes the reaction [the compound results in increased expression of TIMP1 mRNA] (PMID 18296743)
- TRP53 protein affects the reaction [the compound results in decreased expression of TNC mRNA] (PMID 18929588)
- [Arsenic Trioxide results in increased abundance of the compound] which results in increased expression of TNF protein (PMID 36791901)
- Dietary Fats promotes the reaction [the compound results in increased expression of TNF mRNA] (PMID 18296743)
- TRP53 protein affects the reaction [the compound results in decreased expression of TRF mRNA] (PMID 18929588)
- TRP53 protein affects the reaction [the compound results in decreased expression of TRO mRNA] (PMID 18929588)
- the compound results in decreased phosphorylation of and results in decreased activity of TRP53 protein (PMID 16739126)
- the compound results in increased expression of and results in increased phosphorylation of TRP53 protein (PMID 23396362)
- Sirolimus inhibits the reaction [the compound results in increased expression of and results in increased phosphorylation of TRP53 protein] (PMID 23396362)
- TRP53 protein affects the reaction [the compound results in decreased expression of UBE2C mRNA] (PMID 18929588)
- TRP53 protein affects the reaction [the compound results in increased expression of ZCCHC18 mRNA] (PMID 18929588)
- [the compound co-treated with Benzo(a)pyrene] results in increased expression of TXNRD1 mRNA (PMID 15894712)
- Sodium Selenite promotes the reaction [the compound results in increased activity of TXNRD1 protein] (PMID 19429247)
- UBC gene mutant form results in increased susceptibility to the compound (PMID 25701757)
- [the compound co-treated with Benzo(a)pyrene] results in decreased expression of VEGFD mRNA (PMID 15894712)
- H3B-120 inhibits the reaction [the compound results in increased expression of VIM protein] (PMID 38703806)
- Sodium Benzoate inhibits the reaction [the compound results in increased expression of VIM protein] (PMID 38703806)
- [the compound results in increased phosphorylation of ZFP36 protein] promotes the reaction [ZFP36 protein binds to YWHAQ protein] (PMID 15014438)

Effects on cell and tissue processes:
- the compound inhibits the reaction [INS protein results in increased activation of protein kinase B activity], in Hepatocytes, Cells, Cultured (PMID 28952001)
- the compound results in increased alpha-amino acid metabolic process, in Colon (PMID 26529668)
- the compound affects amino acid metabolic process, in Serum (PMID 38703806)
- the compound affects amino acid metabolic process, in Lung (PMID 38703806)
- [the compound affects amino acid metabolic process] which results in increased abundance of Arginine, in Serum (PMID 38703806)
- [the compound affects amino acid metabolic process] which results in increased abundance of Arginine, in Lung (PMID 38703806)
- [the compound affects amino acid metabolic process] which results in increased abundance of Citrulline, in Serum (PMID 38703806)
- [the compound affects amino acid metabolic process] which results in increased abundance of Citrulline, in Lung (PMID 38703806)
- [the compound affects amino acid metabolic process] which results in increased abundance of Glutamine, in Serum (PMID 38703806)
- [the compound affects amino acid metabolic process] which results in increased abundance of Ornithine, in Serum (PMID 38703806)
- [the compound affects amino acid metabolic process] which results in increased abundance of Ornithine, in Lung (PMID 38703806)
- [the compound affects amino acid metabolic process] which results in increased abundance of Proline, in Serum (PMID 38703806)
- [the compound affects amino acid metabolic process] which results in increased abundance of Proline, in Lung (PMID 38703806)
- H3B-120 inhibits the reaction [[the compound affects amino acid metabolic process] which results in increased abundance of Ornithine], in Serum (PMID 38703806)
- H3B-120 inhibits the reaction [[the compound affects amino acid metabolic process] which results in increased abundance of Ornithine], in Lung (PMID 38703806)
- H3B-120 inhibits the reaction [[the compound affects amino acid metabolic process] which results in increased abundance of Proline], in Serum (PMID 38703806)
- H3B-120 inhibits the reaction [[the compound affects amino acid metabolic process] which results in increased abundance of Proline], in Lung (PMID 38703806)
- the compound affects ammonium homeostasis, in Lung (PMID 38703806)
- the compound affects ammonium homeostasis, in Serum (PMID 38703806)
- [the compound affects ammonium homeostasis] which results in increased abundance of Ammonia, in Lung (PMID 38703806)
- [the compound affects ammonium homeostasis] which results in increased abundance of Ammonia, in Serum (PMID 38703806)
- Sodium Benzoate inhibits the reaction [[the compound affects ammonium homeostasis] which results in increased abundance of Ammonia], in Lung (PMID 38703806)
- Sodium Benzoate inhibits the reaction [[the compound affects ammonium homeostasis] which results in increased abundance of Ammonia], in Serum (PMID 38703806)
- 2-(4-chlorophenoxy)-N-(4-(2-(4-chlorophenoxy)acetamido)cyclohexyl)acetamide inhibits the reaction [the compound results in increased apoptotic nuclear changes], in Myoblasts, Cell Nucleus (PMID 35964836)
- the compound results in increased apoptotic nuclear changes, in Myoblasts, Cell Nucleus (PMID 35964836)
- Cyclosporine inhibits the reaction [the compound results in increased apoptotic nuclear changes], in Myoblasts, Cell Nucleus (PMID 35964836)
- ERO1A protein affects the reaction [the compound results in increased apoptotic nuclear changes], in Myoblasts, Cell Nucleus (PMID 35964836)
- [the compound affects cellular response to UV-B] which affects apoptotic process, in Epidermis, Cell Line (PMID 22463588)
- [[the compound affects cellular response to UV-B] which affects apoptotic process] which affects the cleavage of CASP3 protein, in Epidermis, Cell Line (PMID 22463588)
- the compound results in increased apoptotic process, in Epidermis, Cell Line (PMID 11848479)
- the compound results in increased apoptotic process, in Bone Marrow, Mesenchymal Stem Cells, Cells, Cultured (PMID 32980394)
- the compound results in increased apoptotic process, in Hippocampus, Neurons, Cell Line (PMID 32443253)
- the compound results in increased apoptotic process, in Embryo, Mammalian, Fibroblasts (PMID 23396362)
- Aspirin inhibits the reaction [the compound results in increased apoptotic process], in Epidermis, Cell Line (PMID 11848479)
- CALR protein affects the reaction [the compound results in increased apoptotic process], in Hippocampus, Neurons, Cell Line (PMID 32443253)
- MIR190A affects the reaction [NFKB1 protein affects the reaction [the compound results in increased apoptotic process]], in Embryo, Mammalian, Fibroblasts (PMID 23396362)
- mitoquinone inhibits the reaction [NFE2L1 protein alternative form affects the reaction [the compound results in increased apoptotic process]], in Bone Marrow, Mesenchymal Stem Cells, Cells, Cultured (PMID 32980394)
- NFE2L1 alternative form affects the reaction [the compound results in increased apoptotic process], in Bone Marrow, Mesenchymal Stem Cells, Cells, Cultured (PMID 32980394)
- NFKB1 protein affects the reaction [the compound results in increased apoptotic process], in Embryo, Mammalian, Fibroblasts (PMID 23396362)
- PHLPP1 protein affects the reaction [NFKB1 protein affects the reaction [the compound results in increased apoptotic process]], in Embryo, Mammalian, Fibroblasts (PMID 23396362)
- PTGS2 protein affects the reaction [[the compound affects cellular response to UV-B] which affects apoptotic process], in Epidermis, Cell Line (PMID 22463588)
- Sodium Salicylate inhibits the reaction [the compound results in increased apoptotic process], in Epidermis, Cell Line (PMID 11848479)
- the compound results in increased autophagosome assembly, in NIH 3T3 Cells (PMID 28636814)
- the compound results in increased autophagy, in Cerebral Cortex (PMID 34929507)
- the compound inhibits the reaction [[Glucose affects calcium ion import] which results in increased import of Calcium], in Islets of Langerhans, Cells, Cultured (PMID 31332465)
- the compound results in decreased cardiac epithelial to mesenchymal transition, in Pericardium, Cells (PMID 26354774)
- Zinc inhibits the reaction [the compound results in decreased cardiac epithelial to mesenchymal transition], in Pericardium, Cells (PMID 26354774)
- [the compound affects cellular response to UV-B] which affects cell death, in Epidermis, Cell Line (PMID 22463588)
- the compound results in increased cell death, in Jejunum (PMID 37442281)
- [sodium the compound results in increased abundance of the compound] which affects cell growth, in NIH 3T3 Cells (PMID 23534459)
- the compound results in increased cell population proliferation, in Intestines, Adult Stem Cells, Organoids (PMID 38563870)
- the compound results in decreased cell-substrate adhesion, in Intestines, Adult Stem Cells, Organoids (PMID 38563870)
- 2-(4-chlorophenoxy)-N-(4-(2-(4-chlorophenoxy)acetamido)cyclohexyl)acetamide inhibits the reaction [[the compound affects cellular calcium ion homeostasis] which results in increased abundance of Calcium], in Myoblasts, Cytosol (PMID 35964836)
- 2-(4-chlorophenoxy)-N-(4-(2-(4-chlorophenoxy)acetamido)cyclohexyl)acetamide inhibits the reaction [[the compound affects cellular calcium ion homeostasis] which results in increased abundance of Calcium], in Myoblasts, Mitochondria (PMID 35964836)
- 2-(4-chlorophenoxy)-N-(4-(2-(4-chlorophenoxy)acetamido)cyclohexyl)acetamide inhibits the reaction [[the compound affects cellular calcium ion homeostasis] which results in increased abundance of Calcium], in Myoblasts, Cell Line (PMID 37659621)
- 2-aminoethoxydiphenyl borate affects the reaction [ERO1A protein affects the reaction [[the compound affects cellular calcium ion homeostasis] which results in increased abundance of Calcium]], in Myoblasts, Cell Line (PMID 37659621)
- 2-aminoethoxydiphenyl borate affects the reaction [[sodium the compound results in increased abundance of the compound] which affects cellular calcium ion homeostasis], in Muscle Fibers, Skeletal, Cell Line (PMID 34453993)
- 2-aminoethoxydiphenyl borate affects the reaction [[sodium the compound results in increased abundance of the compound] which affects cellular calcium ion homeostasis], in Myoblasts, Cell Line (PMID 34453993)
- 2-aminoethoxydiphenyl borate inhibits the reaction [[the compound affects cellular calcium ion homeostasis] which results in increased abundance of Calcium], in Myoblasts, Cell Line (PMID 37659621)
- the compound affects cellular calcium ion homeostasis, in Myoblasts, Cytosol (PMID 35964836)
- the compound affects cellular calcium ion homeostasis, in Myoblasts, Mitochondria (PMID 35964836)
- the compound affects cellular calcium ion homeostasis, in Myoblasts, Cell Line (PMID 37659621)
- [the compound affects cellular calcium ion homeostasis] which results in increased abundance of Calcium, in Myoblasts, Cytosol (PMID 35964836)
- [the compound affects cellular calcium ion homeostasis] which results in increased abundance of Calcium, in Myoblasts, Mitochondria (PMID 35964836)
- [the compound affects cellular calcium ion homeostasis] which results in increased abundance of Calcium, in Myoblasts, Cell Line (PMID 37659621)
- [the compound co-treated with Caffeine] affects cellular calcium ion homeostasis, in Myoblasts, Cytosol (PMID 35964836)
- [the compound co-treated with Caffeine] affects cellular calcium ion homeostasis, in Myoblasts, Mitochondria (PMID 35964836)
- [[the compound co-treated with Caffeine] affects cellular calcium ion homeostasis] which results in increased abundance of Calcium, in Myoblasts, Cytosol (PMID 35964836)
- [[the compound co-treated with Caffeine] affects cellular calcium ion homeostasis] which results in increased abundance of Calcium, in Myoblasts, Mitochondria (PMID 35964836)
- ERO1A protein affects the reaction [[the compound affects cellular calcium ion homeostasis] which results in increased abundance of Calcium], in Myoblasts, Mitochondria (PMID 35964836)
- ERO1A protein affects the reaction [[the compound affects cellular calcium ion homeostasis] which results in increased abundance of Calcium], in Myoblasts, Cell Line (PMID 37659621)
- [ERO1A protein affects the susceptibility to the compound] which affects cellular calcium ion homeostasis, in Myoblasts, Cytosol (PMID 35964836)
- [[ERO1A protein affects the susceptibility to the compound] which affects cellular calcium ion homeostasis] which affects the abundance of Calcium, in Myoblasts, Cytosol (PMID 35964836)
- Ryanodine affects the reaction [[sodium the compound results in increased abundance of the compound] which affects cellular calcium ion homeostasis], in Muscle Fibers, Skeletal, Cell Line (PMID 34453993)
- Ryanodine affects the reaction [[sodium the compound results in increased abundance of the compound] which affects cellular calcium ion homeostasis], in Myoblasts, Cell Line (PMID 34453993)
- Ryanodine inhibits the reaction [[the compound affects cellular calcium ion homeostasis] which results in increased abundance of Calcium], in Myoblasts, Cytosol (PMID 35964836)
- Ryanodine inhibits the reaction [[the compound affects cellular calcium ion homeostasis] which results in increased abundance of Calcium], in Myoblasts, Mitochondria (PMID 35964836)
- Ryanodine inhibits the reaction [[the compound affects cellular calcium ion homeostasis] which results in increased abundance of Calcium], in Myoblasts, Cell Line (PMID 37659621)
- Ryanodine inhibits the reaction [[[the compound co-treated with Caffeine] affects cellular calcium ion homeostasis] which results in increased abundance of Calcium], in Myoblasts, Cytosol (PMID 35964836)
- Ryanodine inhibits the reaction [[[the compound co-treated with Caffeine] affects cellular calcium ion homeostasis] which results in increased abundance of Calcium], in Myoblasts, Mitochondria (PMID 35964836)
- [sodium the compound results in increased abundance of the compound] which affects cellular calcium ion homeostasis, in Muscle Fibers, Skeletal, Cell Line (PMID 34453993)
- [sodium the compound results in increased abundance of the compound] which affects cellular calcium ion homeostasis, in Myoblasts, Cell Line (PMID 34453993)
- [APOE gene mutant form results in increased susceptibility to the compound] which affects cellular lipid metabolic process, in Macrophages (PMID 30376133)
- 2-(4-chlorophenoxy)-N-(4-(2-(4-chlorophenoxy)acetamido)cyclohexyl)acetamide inhibits the reaction [the compound results in decreased cellular metabolic process], in Myoblasts, Cell Line (PMID 35964836)
- [the compound affects cellular response to UV-B] which affects cellular metabolic process, in Epidermis, Cell Line (PMID 22463588)
- the compound results in decreased cellular metabolic process, in Bone Marrow, Mesenchymal Stem Cells, Cells, Cultured (PMID 32980394)
- the compound results in decreased cellular metabolic process, in Hippocampus, Neurons, Cell Line (PMID 32443253)
- the compound results in decreased cellular metabolic process, in Myoblasts, Cell Line (PMID 35964836)
- [the compound results in decreased cellular metabolic process] which results in increased expression of NFE2L1 mRNA, in Bone Marrow, Mesenchymal Stem Cells, Cells, Cultured (PMID 32980394)
- [the compound results in decreased cellular metabolic process] which results in increased expression of NFE2L1 protein alternative form, in Bone Marrow, Mesenchymal Stem Cells, Cells, Cultured (PMID 32980394)
- Cyclosporine inhibits the reaction [the compound results in decreased cellular metabolic process], in Myoblasts, Cell Line (PMID 35964836)
- ERO1A protein affects the reaction [the compound results in decreased cellular metabolic process], in Myoblasts, Cell Line (PMID 35964836)
- [sodium the compound results in increased abundance of the compound] which results in decreased cellular metabolic process, in Muscle Fibers, Skeletal, Cell Line (PMID 34453993)
- [[sodium arsenate results in increased abundance of Arsenic] which affects cellular response to arsenic-containing substance] which affects the abundance of the compound, in Serum (PMID 37759824)
- [OGG1 gene mutant form results in increased susceptibility to the compound] which results in increased cellular response to DNA damage stimulus, in Embryonic Structures, Fibroblasts, Cells, Cultured (PMID 24190502)
- the compound affects cellular response to UV-B, in Epidermis, Cell Line (PMID 22463588)
- [the compound affects cellular response to UV-B] which affects the cleavage of CASP3 protein, in Epidermis, Cell Line (PMID 22463588)
- [the compound affects cellular response to UV-B] which affects the expression of PTGS2 protein, in Epidermis, Cell Line (PMID 22463588)
- [the compound affects cellular response to UV-B] which affects the expression of PTGS2 protein, in Embryo, Mammalian, Fibroblasts (PMID 22463588)
- IKBKB protein affects the reaction [[the compound affects cellular response to UV-B] which affects the expression of PTGS2 protein], in Epidermis, Cell Line (PMID 22463588)
- NFKB1 protein affects the reaction [[the compound affects cellular response to UV-B] which affects the expression of PTGS2 protein], in Embryo, Mammalian, Fibroblasts (PMID 22463588)
- RELA protein affects the reaction [[the compound affects cellular response to UV-B] which affects the expression of PTGS2 protein], in Embryo, Mammalian, Fibroblasts (PMID 22463588)
- the compound results in increased cellular senescence, in Lung, Epithelial Cells, Cell Line, Transformed (PMID 39405678)
- [sodium the compound results in increased abundance of the compound] which results in increased chromatin remodeling, in Muscle Fibers, Skeletal, Cell Line (PMID 34453993)
- the compound results in increased collagen fibril organization, in Lung (PMID 38703806, 39405678)
- [the compound results in increased collagen fibril organization] which results in increased abundance of Hydroxyproline, in Lung (PMID 39405678)
- H3B-120 inhibits the reaction [the compound results in increased collagen fibril organization], in Lung (PMID 38703806)
- METTL3 protein affects the reaction [the compound results in increased collagen fibril organization], in Lung (PMID 39405678)
- METTL3 protein affects the reaction [[the compound results in increased collagen fibril organization] which results in increased abundance of Hydroxyproline], in Lung (PMID 39405678)
- the compound affects collagen metabolic process, in Lung (PMID 38703806)
- the compound affects collagen metabolic process, in Serum (PMID 38703806)
- [the compound affects collagen metabolic process] which results in increased abundance of Hydroxyproline, in Lung (PMID 38703806)
- [the compound affects collagen metabolic process] which results in increased abundance of Hydroxyproline, in Serum (PMID 38703806)
- Glutathione inhibits the reaction [[the compound affects collagen metabolic process] which results in increased abundance of Hydroxyproline], in Serum (PMID 38703806)
- H3B-120 inhibits the reaction [[the compound affects collagen metabolic process] which results in increased abundance of Hydroxyproline], in Lung (PMID 38703806)
- H3B-120 inhibits the reaction [[the compound affects collagen metabolic process] which results in increased abundance of Hydroxyproline], in Serum (PMID 38703806)
- Sodium Benzoate inhibits the reaction [[the compound affects collagen metabolic process] which results in increased abundance of Hydroxyproline], in Lung (PMID 38703806)
- Sodium Benzoate inhibits the reaction [[the compound affects collagen metabolic process] which results in increased abundance of Hydroxyproline], in Serum (PMID 38703806)
- [Arsenic Trioxide results in increased abundance of the compound] which results in increased detection of oxidative stress, in Intestine, Small (PMID 36791901)
- [Arsenic Trioxide results in increased abundance of the compound] which results in increased detection of oxidative stress, in Intestine, Large (PMID 36791901)
- [[Arsenic Trioxide results in increased abundance of the compound] which results in increased detection of oxidative stress] which results in decreased abundance of Glutathione, in Intestine, Small (PMID 36791901)
- [[Arsenic Trioxide results in increased abundance of the compound] which results in increased detection of oxidative stress] which results in decreased abundance of Glutathione, in Intestine, Large (PMID 36791901)
- 2-(4-chlorophenoxy)-N-(4-(2-(4-chlorophenoxy)acetamido)cyclohexyl)acetamide inhibits the reaction [the compound results in increased DNA catabolic process, endonucleolytic], in Myoblasts, Cell Line, Cell Nucleus (PMID 35964836)
- [the compound co-treated with Caffeine] results in increased DNA catabolic process, endonucleolytic, in Myoblasts, Cell Line, Cell Nucleus (PMID 35964836)
- the compound results in increased DNA catabolic process, endonucleolytic, in Myoblasts, Cell Line, Cell Nucleus (PMID 35964836)
- ERO1A protein affects the reaction [the compound results in increased DNA catabolic process, endonucleolytic], in Myoblasts, Cell Line, Cell Nucleus (PMID 35964836)
- Ryanodine inhibits the reaction [[the compound co-treated with Caffeine] results in increased DNA catabolic process, endonucleolytic], in Myoblasts, Cell Line, Cell Nucleus (PMID 35964836)
- Ryanodine inhibits the reaction [the compound results in increased DNA catabolic process, endonucleolytic], in Myoblasts, Cell Line, Cell Nucleus (PMID 35964836)
- [the compound co-treated with Tobacco Smoke Pollution] results in increased DNA modification, in Plasma (PMID 22572560)
- [[the compound co-treated with Tobacco Smoke Pollution] results in increased DNA modification] which results in increased abundance of 8-Hydroxy-2'-Deoxyguanosine, in Plasma (PMID 22572560)
- the compound results in increased DNA modification, in Intestines, Adult Stem Cells, Organoids (PMID 38563870)
- the compound affects drinking behavior (PMID 37442281)
- the compound affects enterocyte differentiation, in Intestines, Adult Stem Cells, Organoids (PMID 38563870)
- the compound affects feeding behavior (PMID 37442281)
- the compound inhibits the reaction [INS protein results in increased glucose homeostasis], in Hepatocytes, Cells, Cultured (PMID 28952001)
- the compound results in decreased glucose homeostasis, in Hepatocytes, Cells, Cultured (PMID 28952001)
- [Arsenic Trioxide results in increased abundance of the compound] which affects glutathione metabolic process, in Intestine, Large (PMID 36791901)

Compound: arsenite (MeSH C015001)
